Caption: Model of the development and heterosis of internodes. The development and heterosis of internodes are mainly regulated by an auxin gradient, which is the result of a balance between polar auxin transport (PAT) and auxin biosynthesis. In plant cells and organs, PAT is negatively regulated by flavonols, which are biosynthesised in the cytoplasm and stored in the vacuole. Transmembrane transport of flavonols to the vacuole is indirectly regulated by structural genes (e.g., BZ2) encoding glutathione S-transferases. Additionally, flavonol biosynthesis and BZ2 expression are regulated by a network of transcription factors. Once PAT is inhibited, auxin will accumulate in cells and organs to toxic levels. Moreover, excessive auxin concentrations induce ethylene production, which negatively regulates plant development. Thus, detoxification by benzoxazinoid metabolites and the competition for indole between the indole-3-acetic acid biosynthesis pathway and the benzoxazinoid metabolic pathway are required to protect cells and organs. Therefore, flavonols, which are synthesised in the phenylpropanoid metabolic pathway, and benzoxazinoids are important regulators of the development and heterosis of internodes via a complex network of key structural genes and transcription factors.
Paper: Proteomic analysis reveals that auxin homeostasis influences the eighth internode length heterosis in maize (Zea mays). Yongqiang Chen, et al. Sci Rep. 2018;8:7159. PMC5940786, F8
Pathway figure: The development and heterosis of internodes
